Proposed model of selective anticancer activity of NSLC01 in cancer cells with high NRF2 activation
Compound NSC84167 selectively targets NRF2-activated pancreatic cancer by inhibiting asparagine synthesis pathway. Bingbing Dai, et al. Cell Death Dis. 2021 Jul;12(7):693. PMC8272721, F6

NSLC01 selectively activates eEF2K by inhibiting its phosphorylation at S366; activated eEF2K then phosphorylates the downstream eEF2 at T56, inhibiting its translation elongation function; this inhibition of translation reduces the availability of enzymes (ASNS, GHPDH, PSAT1, and PSPH) that drive the synthesis of asparagine and likely, serine as well necessary for cancer cell survival and proliferation.

Automatic matches of the figure's words to Homo sapiens gene names (unchecked): ASNS, EEF2K, EEF2, PHGDH, PSAT1, PSPH
Automatic matches of the figure's words to Mus musculus gene names (unchecked): Asns, Eef2k, Eef2, Phgdh, Psat1, Psph
